Scaffold protein D13 (gene (REFSEQ) VARIOLA VIRUS; HYPOTHETICAL PROTEIN, UniProt P0DOU9, HMDBP14181); also called 62 kDa protein, Rifampicin resistance protein

Organism: Variola virus
Specific function: Scaffold protein which forms a transitory spherical honeycomb lattice providing curvature and rigidity to the convex membrane of crescent and immature virions (IV). This association occurs concomitantly with viral membrane formation. Targeted by the drug rifampicin, which prevents the formation of this lattice, and hence virus morphogenesis. In the presence of rifampicin, irregularly shaped membranes that lack the honeycomb layer accumulate around areas of electron-dense viroplasm. This layer is lost from virions during maturation from IV to mature virion (MV), through the proteolysis of A17 N-terminus (By similarity).
Domains: Pox_Rif (PF03340)

Associated metabolites
Rifampicin

Gene Ontology
Biological process: response to antibiotic
Cellular component: membrane

References
PMID 8264798